Organism: Laribacter hongkongensis (strain HLHK9)

Sub-pathway: menaquinol from 1,4-dihydroxy-2-naphthoate
Step 2 of 2: Ubiquinone/menaquinone biosynthesis C-methyltransferase UbiE, gene ubiE (LHK_00595), UniProt C1DCV3, EC 2.1.1.163, 2.1.1.201
  a 2-demethylmenaquinol + S-adenosyl-L-methionine = a menaquinol + S-adenosyl-L-homocysteine + H(+) [RHEA:42640]
  a 2-methoxy-6-(all-trans-polyprenyl)benzene-1,4-diol + S-adenosyl-L-methionine = a 5-methoxy-2-methyl-3-(all-trans-polyprenyl)benzene-1,4-diol + S-adenosyl-L-homocysteine + H(+) [RHEA:28286]
  Function: Methyltransferase required for the conversion of demethylmenaquinol (DMKH2) to menaquinol (MKH2) and the conversion of 2-polyprenyl-6-methoxy-1,4-benzoquinol (DDMQH2) to 2-polyprenyl-3-methyl-6-methoxy-1,4-benzoquinol (DMQH2).
  Evidence for the pathway: by sequence model

Pathway: menaquinone biosynthesis (quinol/quinone metabolism) in Laribacter hongkongensis (strain HLHK9).
